Pathway: L-serine biosynthesis
Organism: Acinetobacter baumannii (strain ACICU)

Class: Amino-acid biosynthesis

Sub-pathway: L-serine from 3-phospho-D-glycerate
Step 2 of 3: Phosphoserine aminotransferase, gene serC (ACICU_02860), UniProt B2HWW3, EC 2.6.1.52
  O-phospho-L-serine + 2-oxoglutarate = 3-phosphooxypyruvate + L-glutamate [RHEA:14329]
  4-(phosphooxy)-L-threonine + 2-oxoglutarate = (R)-3-hydroxy-2-oxo-4-phosphooxybutanoate + L-glutamate [RHEA:16573]
  Cofactors: pyridoxal 5'-phosphate
  Location: Cytoplasm
  Evidence for the pathway: by sequence model
